Disease Outcome and Brain Metabolomics of Cyclophilin-D Knockout Mice in Sepsis
Disease Outcome and Brain Metabolomics of Cyclophilin-D Knockout Mice in Sepsis. Takayuki Kobayashi, et al. Int J Mol Sci. 2022 Jan;23(2):961. PMC8779771, F4a

Metabolomics of brain tissue following CLP. (A) Volcano plot for differential brain tissue metabolite expression 18 h following induction of sepsis in CypD KO vs. WT mice. Scattered points represent individual metabolites: the x-axis is the Log 2 (fold change) for the ratio KO-CLP-18 h vs. WT-CLP-18 h, whereas the y-axis is the Log (p-value), where p-value is the probability that a metabolite has statistical significance in its differential expression. Red dots are, thus, metabolites significantly over-expressed in KO-CLP-18 h, and green dots are metabolites significantly underexpressed in KO-CLP-18 h vs. WT-CLP-18 h. (B) CDP-Choline/citicoline and betaine were intermediaries related to the Kennedy pathway of phosphatidylcholine synthesis. The KO group maintained a higher brain GSH value than the WT group at all timepoints (0, 6, and 18 h), which was statistically significant at 18 h. (C) Citicoline was also maintained at a high level in the KO group at 6 and 18 h after CLP. (D) Focusing on the redox effect and calculating the ratio of GSH to GSSG or the ratio of citicoline to betaine, both ratios were maintained at a higher level in the KO group. Data are expressed as means ± SD, * p < 0.05, n = 3.

Possible Homo sapiens genes, matched automatically to the figure's text: CALML3, CSRP3, COTL1, PC, FLVCR2, CCT2, CCT3, CCT4, CCT5, CCT6A, CCT6B, CCT7, CCT8, TCP1, GYPC
